Reaction: water (CHEBI:15377) + tuberculosinyl diphosphate(3-) (CHEBI:58822) => diphosphate(3-) (CHEBI:33019) + (13R)-edaxadiene (CHEBI:63178)

Catalytic residues:
- Asp34 (Asp34 in PDB 3wql chain B, CATH 3.40.1180.10): metal ligand
- Arg38 (Arg38 in PDB 3wql chain B, CATH 3.40.1180.10): proton acceptor, proton donor
- Tyr90 (Tyr90 in PDB 3wql chain B, CATH 3.40.1180.10): activator, proton acceptor, proton donor
- Tyr51 (Tyr51 in PDB 3wql chain B, CATH 3.40.1180.10): proton acceptor, proton donor

Mechanism proposal 1 (rating 3 of 3): This mechanism represents formation of the 13R product. the Tyr51 abstracts a proton from the catalytic water, which attacks the C13 position. This initiates an allylic rearrangement and elimination of the phosphate group with concomitant deprotonation of Arg38.
Step 1. Tyr51 abstracts a proton from the catalytic water, which attacks the C13 position. This initiates an allylic rearrangement and elimination of the phosphate group with concomitant deprotonation of Arg38.
Step 2. Inferred return step. It is unknown if the transfer of a proton from Tyr51 to Arg38 is direct or mediated through one or more water molecules.
Chemical components: inferred reaction step, overall product formed, bimolecular nucleophilic substitution with allylic rearrangement, hydrolysis, native state of enzyme regenerated, overall reactant used, proton transfer
References: (PMID:24475925); (PMID:21228491)

Mechanism proposal 2 (rating 3 of 3): This mechanism represents formation of the 13S product. Tyr80 abstracts a proton from the catalytic water, which attacks the C13 position. This initiates an allylic rearrangement and elimination of the phosphate group with concomitant deprotonation of Arg38.
Step 1. Tyr80 abstracts a proton from the catalytic water, which attacks the C13 position. This initiates an allylic rearrangement and elimination of the phosphate group with concomitant deprotonation of Arg38.
Step 2. In an inferred return step, Arg38 abstracts a proton from Tyr90.
Chemical components: inferred reaction step, overall product formed, bimolecular nucleophilic substitution with allylic rearrangement, hydrolysis, native state of enzyme regenerated, overall reactant used, proton transfer
References: (PMID:21228491); (PMID:24475925)

The enzyme is isotuberculosinol synthase (EC 3.1.7.9), M-CSA entry 954. Reference protein: Rv3378c (P9WJ61) of Mycobacterium tuberculosis (strain ATCC 25618 / H37Rv).
This enzyme is responsible for the conversion of tuberculosinyl diphosphate to tuberculosinol and the R and S iso-tuberculosinols. Tuberculosinols are one class of virulence factor in Mycobacterium tuberculosis. The active site for both of these functions is the same, but the R- and S-iso-tuberculosinol formation involves the addition of water at the C13 atom, rather than the C15, and involve an allylic rearrangement.
